Organism: Homo sapiens
EC: 2.4.1.86
Location: Golgi apparatus membrane; Single-pass type II membrane protein (Probable)
General function: Involved in galactosyltransferase activity
Specific function: Beta-1,3-galactosyltransferase that transfers galactose from UDP-galactose to substrates with a terminal beta-N- acetylglucosamine (beta-GlcNAc) residue. Involved in the biosynthesis of the carbohydrate moieties of glycolipids and glycoproteins. Inactive towards substrates with terminal alpha-N- acetylglucosamine (alpha-GlcNAc) or alpha-N-acetylgalactosamine (alpha-GalNAc) residues
Domains: Galactosyl_T (PF01762)

Associated metabolites:
Manganese

Gene Ontology:
Component: cell part; membrane
Function: transferase activity, transferring glycosyl groups; galactosyltransferase activity; transferase activity, transferring hexosyl groups; catalytic activity; transferase activity
Process: protein amino acid glycosylation; protein modification process; macromolecule modification; macromolecule metabolic process; metabolic process

References:
PMID 15815621, PMID 15489334, PMID 15014171, PMID 9582303, PMID 10356986

Protein: Beta-1,3-galactosyltransferase 1 (gene B3GALT1, UniProt Q9Y5Z6, HMDBP08836, locus 2q24.3); also called Beta-1,3-GalTase 1, Beta3Gal-T1, Beta3GalT1, UDP-galactose:beta-N-acetyl-glucosamine-beta-1,3-galactosyltransferase 1